Candidate Homo sapiens genes, from OCR of the figure and alias matching: PRKACA, PRKAR1B, PRKACB, PRKAR2A, PRKAR2B, PRKACG, PRKAR1A, PRKG1

Caption: 1. Blood-borne vasodilatory agents (adenosine, nitric oxide, and others) can function through either membrane receptors (e.g., adenoside) or by diffusible (nitric oxide) mechanisms. 2. Intracellular second messengers including protein kinase A (PKA) can phosphorylate SUR2 and promote KATP channel opening. 3. It is not well understood how local brain ischemia/hypoxia, or local neuronal excitability, may also promote KATP channel opening in vivo. 4. The KATP channel promotes decreased intracellular Ca++, vasodilation, and increased local blood flow. 5. By contrast, other signals can promote vasoconstriction, including norepinephrine. 6. One pathway to promote smooth muscle contraction through KATP channel mechanism is the PKCe. 7. Other brain-specific pathways including neuronal signaling may also lead to KATP channel closing. 8. The net effect of KATP channel closing is to increase intracellular Ca++, contract smooth muscle in the tunica media of arterioles, and decrease local blood flow. This figure incorporates information from recent reviews (,). Here we show cartoon depiction of the KATP channel in smooth muscle cells but it should be kept in mind that KATP channels have also been shown to affect endothelial cells, pericytes, and possibly perivascular astrocytes.
Paper: ABCC9/SUR2 in the brain: implications for hippocampal sclerosis of aging and a potential therapeutic target. Peter T. Nelson, et al. Ageing Res Rev. ;24(0 0):111-125. PMC4661124, Figure 6
Pathway figure: ABCC9/SUR2 in the brain: implications for hippocampal sclerosis of aging and a potential therapeutic target
